Organism: Plasmodium falciparum 3D7
Source: Malaria Parasite Metabolic Pathways (MPMP)

Proteins in the map:
- PF3D7_0304300: conserved Plasmodium protein, unknown function
- PF3D7_0510900
- PF3D7_0800700: surface-associated interspersed protein 8.3 (SURFIN 8.3)
- PF3D7_0804000: cactin homolog, putative
- PF3D7_1021800: schizont egress antigen-1
- PF3D7_1109200: conserved Plasmodium protein, unknown function
- PF3D7_1424000

This is the pathway Various features of C/D and H/ACA snoRNAs

Category: Genetic Information Processing > Transcription - RNA modification and degradation
